GALC (Homo sapiens): relations recorded in Comparative Toxicogenomics Database
This database curates links between chemicals and genes. Its gene-to-gene pairs are inferred by rule, often only because both genes are linked to the same chemical, so the cited papers may not show a direct effect.

GALC has its expression controlled by NOG [PMID 27188386].
GALC has its state changed by AQP7 [PMID 11972053, 32406909]; AQP9 [PMID 11972053, 19341753, 32406909]; AS3MT [PMID 28537708, 32406909]; CTSL [PMID 23968587, 32406909]; GSTO1 [PMID 16930657, 32406909]; PNP [PMID 12928150, 19248796, 32406909]; SLCO1B1 [PMID 16479312, 32406909].
GALC is affected by 17beta-estradiol [PMID 21185374]; 4,4'-sulfonyldiphenol [PMID 31601247]; N(alpha)-methyl-L-tryptophan [PMID 31054353]; acrylamide [PMID 32763439]; all-trans-retinoic acid [PMID 33167477]; arsenite(3-) [PMID 32406909]; benzo[a]pyrene [PMID 27901495]; bisphenol A [PMID 31601247]; butanal [PMID 26079696]; cannabidiol [PMID 27918106]; dorsomorphin [PMID 27188386]; entinostat [PMID 26272509, 27188386]; fenfluramine [PMID 22140631]; hydroquinone O-beta-D-glucopyranoside [PMID 17103032]; methylmercury chloride [PMID 28001369]; nickel sulfate [PMID 22714537]; potassium chromate [PMID 22714537]; sodium arsenite [PMID 28589171, 28595984, 34032870]; valproic acid [PMID 23179753, 24935251, 25192806, 25979313, 27188386, 28001369 and 1 more].
GALC is in a complex with G3BP1.